Compound: dATP
KEGG compound C00131
Also called: 2'-Deoxyadenosine 5'-triphosphate; Deoxyadenosine 5'-triphosphate; Deoxyadenosine triphosphate

Properties:
* Formula: C10H16N5O12P3
* Exact mass: 491.0008
* Mol weight: 491.18

Reactions:
* dATP + DNA <=> Diphosphate + DNA (R00375, EC 2.7.7.7)
* ATP + dADP <=> ADP + dATP (R01137, EC 2.7.4.6)
* dATP + Pyruvate <=> dADP + Phosphoenolpyruvate (R01138, EC 2.7.1.40)
* dATP + D-Glucose <=> dADP + D-Glucose 6-phosphate (R01139, EC 2.7.1.1)
* dATP + D-Fructose <=> dADP + D-Fructose 6-phosphate (R01140, EC 2.7.1.1)
* dATP + D-Mannose <=> dADP + D-Mannose 6-phosphate (R01330, EC 2.7.1.1)
* dATP + D-Glucosamine <=> dADP + D-Glucosamine 6-phosphate (R01965, EC 2.7.1.1)
* dATP + Thioredoxin disulfide + H2O <=> ATP + Thioredoxin (R02014, EC 1.17.4.2)
* dATP + D-Hexose <=> dADP + D-Hexose 6-phosphate (R02850, EC 2.7.1.1)
* dATP + D-Sorbitol <=> dADP + Sorbitol 6-phosphate (R02868, EC 2.7.1.1)
* dATP + Depurinated DNA <=> Deoxyribose triphosphate + DNA adenine (R03904, EC 2.6.99.1)
* ATP + Formate <=> dATP + CO2 + H2O (R11634, EC 1.1.98.6)

Pathways:
* Purine metabolism (map00230)
* Metabolic pathways (map01100)
* Nucleotide metabolism (map01232)

Modules:
* Deoxyribonucleotide biosynthesis, ADP/GDP/CDP/UDP => dATP/dGTP/dCTP/dUTP (M00053)

Classification:
* Compounds with biological roles > Nucleic acids > Nucleotides > Deoxyribonucleotides

Cross-references:
* CAS: 1927-31-7
* PubChem: 3431
* ChEBI: 16284
* PDB-CCD: DTP[PDBj]
* J-GLOBAL: J90.479A
